Methylglyoxal degradation in Histophilus somni (strain 2336) (Haemophilus somnus)

Class: Secondary metabolite metabolism

Sub-pathway: (R)-lactate from methylglyoxal
Step 2 of 2: Hydroxyacylglutathione hydrolase, gene gloB (HSM_1278), UniProt B0UU01, EC 3.1.2.6
  an S-(2-hydroxyacyl)glutathione + H2O = a 2-hydroxy carboxylate + glutathione + H(+) [RHEA:21864]
  Cofactors: Zn(2+)
  Function: Thiolesterase that catalyzes the hydrolysis of S-D-lactoyl-glutathione to form glutathione and D-lactic acid.
  Evidence for the pathway: by sequence model
